DBH (Homo sapiens): relations recorded in HumanCyc
These relations were computed from reaction records, so a cited paper may support only one of the underlying steps.

DBH catalyses a step that follows the step catalysed by GLRX [PMID 567644, 2394726, 11297543, 14416204]; GSTO1 [PMID 567644, 10783391, 14416204]; SLC23A1 [PMID 567644, 10471399, 10556483, 10556521, 10631088, 11396616 and 4 more]; SLC23A2 [PMID 567644, 14416204]; SLC6A3 [PMID 567644, 12719981, 14416204].
DBH catalyses a step that precedes the step catalysed by COMT [PMID 567644, 14416204, 17880176]; MAOA [PMID 567644, 8920635, 9653080, 11812236, 14416204, 15035803]; TOMT [PMID 567644, 14416204].